ANXA3: pathway-derived functional interactions
Reactome functional interaction network. Organism: Homo sapiens.

ANXA3 is acted on by [expression control] EP300, GATA2.